Pathway: ppGpp biosynthesis
Organism: Aeromonas hydrophila subsp. hydrophila (strain ATCC 7966 / DSM 30187 / BCRC 13018 / CCUG 14551 / JCM 1027 / KCTC 2358 / NCIMB 9240 / NCTC 8049)

Class: Purine metabolism

Sub-pathway: ppGpp from GTP
Step 2 of 2: Guanosine-5'-triphosphate,3'-diphosphate pyrophosphatase, gene gppA (AHA_0096), UniProt A0KEG8, EC 3.6.1.40
  guanosine 3'-diphosphate 5'-triphosphate + H2O = guanosine 3',5'-bis(diphosphate) + phosphate + H(+) [RHEA:13073]
  Function: Catalyzes the conversion of pppGpp to ppGpp. Guanosine pentaphosphate (pppGpp) is a cytoplasmic signaling molecule which together with ppGpp controls the 'stringent response', an adaptive process that allows bacteria to respond to amino acid starvation, resulting in the coordinated regulation of numerous cellular activities.
  Evidence for the pathway: by sequence model
